Participants:
- 1,2-di-(9Z-octadecenoyl)-sn-glycero-3-phosphocholine [1,2-dioleoyl-sn-glycero-3-phosphocholine]: CHEBI:74669; formula C44H84NO8P, charge 0; SMILES CCCCCCCC/C=C\CCCCCCCC(=O)OC[C@H](COP(=O)([O-])OCC[N+](C)(C)C)OC(=O)CCCCCCC/C=C\CCCCCCCC
- H2O [water]: CHEBI:15377; formula H2O, charge 0; SMILES O
- (9Z-octadecenoyl)-sn-glycero-3-phosphocholine [oleoyl-sn-glycero-3-phosphocholine]: CHEBI:76083; formula C26H52NO7P, charge 0; SMILES *OC[C@H](COP(=O)([O-])OCC[N+](C)(C)C)O*
- (9Z)-octadecenoate [oleate]: CHEBI:30823; formula C18H33O2, charge -1; SMILES CCCCCCCC/C=C\CCCCCCCC(=O)[O-]
- H(+) [hydron]: CHEBI:15378; formula H, charge 1; SMILES [H+]
Reaction SMILES (left to right): CCCCCCCC/C=C\CCCCCCCC(=O)OC[C@H](COP(=O)([O-])OCC[N+](C)(C)C)OC(=O)CCCCCCC/C=C\CCCCCCCC.[H]O[H]>>*OC[C@]([H])(COP(=O)([O-])OCC[N+](C)(C)C)O*.CCCCCCCC/C=C\CCCCCCCC(=O)[O-].[H+]
Status: approved, chemically balanced.

Enzymes curated in Swiss-Prot (21 proteins, 12 organisms):
- Caenorhabditis elegans: ipla-1, Intracellular phospholipase A1 (G5EEM9; physiological direction left-to-right; experimental; PMID:20668164)
- Homo sapiens (Human): DDHD2, Triacylglycerol hydrolase DDHD2 (O94830; physiological direction left-to-right; by similarity); LPL, Lipoprotein lipase (P06858; physiological direction left-to-right; experimental; PMID:7592706); LIPC, Hepatic triacylglycerol lipase (P11150; physiological direction left-to-right; experimental; PMID:7592706); DDHD1, Phospholipase DDHD1 (Q8NEL9; physiological direction left-to-right; by similarity)
- Mus musculus (Mouse): Lpl, Lipoprotein lipase (P11152; physiological direction left-to-right; by similarity); Lipc, Hepatic triacylglycerol lipase (P27656; physiological direction left-to-right; by similarity); Ddhd2, Triacylglycerol hydrolase DDHD2 (Q80Y98; physiological direction left-to-right; experimental; PMID:37832604); Ddhd1, Phospholipase DDHD1 (Q80YA3; physiological direction left-to-right; experimental; PMID:37832604)
- Bos taurus (Bovine): DDHD1, Phospholipase DDHD1 (O46606; physiological direction left-to-right; by similarity); LPL, Lipoprotein lipase (P11151; physiological direction left-to-right; by similarity); LIPC, Hepatic triacylglycerol lipase (Q3SZ79; physiological direction left-to-right; by similarity)
- Cavia porcellus (Guinea pig): LPL, Lipoprotein lipase (P11153; physiological direction left-to-right; by similarity)
- Felis catus (Cat) (Felis silvestris catus): LPL, Lipoprotein lipase (P55031; physiological direction left-to-right; by similarity)
- Gallus gallus (Chicken): LPL, Lipoprotein lipase (P11602; physiological direction left-to-right; by similarity)
- Oryctolagus cuniculus (Rabbit): LIPC, Hepatic triacylglycerol lipase (O46559; physiological direction left-to-right; by similarity)
- Ovis aries (Sheep): LPL, Lipoprotein lipase (Q29524; physiological direction left-to-right; by similarity)
- Papio anubis (Olive baboon): LPL, Lipoprotein lipase (P49060; physiological direction left-to-right; by similarity)
- Rattus norvegicus (Rat): Lipc, Hepatic triacylglycerol lipase (P07867; physiological direction left-to-right; by similarity); Lpl, Lipoprotein lipase (Q06000; physiological direction left-to-right; by similarity)
- Sus scrofa (Pig): LPL, Lipoprotein lipase (P49923; physiological direction left-to-right; by similarity)

Literature: PMID:16837646, PMID:7592706, PMID:17626977, PMID:20668164

These participants make up RHEA:38699: 1,2-di-(9Z-octadecenoyl)-sn-glycero-3-phosphocholine + H2O = (9Z-octadecenoyl)-sn-glycero-3-phosphocholine + (9Z)-octadecenoate + H(+)
Specific form of: a 1,2-diacyl-sn-glycero-3-phosphocholine + H2O = a monoacyl-sn-glycero-3-phosphocholine + a fatty acid + H(+) (RHEA:44664)
General form of 2 reaction(s):
- 1,2-di-(9Z-octadecenoyl)-sn-glycero-3-phosphocholine + H2O = 1-(9Z-octadecenoyl)-sn-glycero-3-phosphocholine + (9Z)-octadecenoate + H(+) (RHEA:40923)
- 1,2-di-(9Z-octadecenoyl)-sn-glycero-3-phosphocholine + H2O = 2-(9Z-octadecenoyl)-sn-glycero-3-phosphocholine + (9Z)-octadecenoate + H(+) (RHEA:56448)
